Pathway figure: Regulatory pathway represented in MapMan
Paper: Comparison of the Effects of UV-C Light in the Form of Flash or Continuous Exposure: A Transcriptomic Analysis on Arabidopsis thaliana L. Seyed Mehdi Jazayeri, et al. Int J Mol Sci. 2024 Dec;25(24). PMC11676349, F7

Caption: An overview of the regulatory pathway represented in MapMan. Above: the regulation overview pathway of the flash treatment. Below: the regulation overview pathway of the 60 s treatment. The differential effects of the flash and 60 s treatments on plants are evident from the higher number of DEGs observed in the former. All subcategories within the regulation overview exhibit a greater number of DEGs in response to the flash treatment. This discrepancy indicates a greater impact on the plant regulatory system affected with the flash treatment, suggesting that this treatment can stimulate downstream genes involved in transcription, regulation, and signaling, as well as protein modification and degradation. However, the flash treatment yielded a greater number of receptor kinases, with 65 DEGs, of which 51 were downregulated and 14 were upregulated. In contrast, the 60 s treatment resulted in the upregulation of 27 receptor kinase genes, while the 13 downregulated genes were associated with the 60 s treatment. Moreover, the genes that were differentially expressed in both treatments are illustrated in both maps. The red dots indicate genes that are overexpressed, while the blue dots indicate genes that are underexpressed
